CueR regulon
Haemophilus somnus 2336, RegPrecise 3

Biological process: Copper resistance
Effector: Copper ion, (Cu+)
Regulator family: MerR
Regulator locus tag: HSM_1728
Regulog: CueR - Pasteurellales
Regulator type: Transcription factor
Regulation mode: activator (repressor)
Size: 3 genes in 2 operons
Method: comparative genomics reconstruction; positions are relative to the first gene's start codon

Regulated operons:
Operon cueR
  Site: ACCTTGCGTTAGGGTCAAGGA at -72 (score 4.4)
  cueR (HSM_1728): Copper-responsive transcriptional regulator, MerR family
Operon COG3019-cueO
  Site: ACCTTAACCCTAGGTTAAGCT at -66 (score 4.9)
  COG3019 (HSM_1725): putative metal-binding protein
  cueO (HSM_1726): Multicopper oxidase
